SR 48968
Homo sapiens, Comparative Toxicogenomics Database, MeSH C073839

SR 48968 binds to protein:
- TACR2 (PMID 15925360)

Interactions in context:
- [Atropine co-treated with SR 140333 co-treated with SR 48968] results in decreased activity of CRH protein (PMID 12906840)
